A glycan

## Properties
Mass: 1397.3
Composition: (GlcNAc)2 (Man)6

Name of this glycan: (GlcNAc)2 (Man)6
KEGG glycan G05436

## Cross-references
CCSD
GlyTouCan: G13049QY
JCGGDB: JCGG-STR011665
